Pathway figure: Mapping human disease-associated enzymes into Reactome allows characterization of disease groups and their interactions
Paper: Mapping human disease-associated enzymes into Reactome allows characterization of disease groups and their interactions. Castrense Savojardo, et al. Sci Rep. 2022;12:17963. PMC9605996, F4

Caption: Examples of polygenic diseases associated with only one Reactome pathway (type A in Fig. ). Blue, yellow and red nodes represent diseases, enzymes, and pathways, respectively.
